Organism: Bos taurus
Type: enzyme
General function: Inorganic ion transport and metabolism
Specific function: Functions as an electroneutral and bidirectional ammonium transporter. May regulate transepithelial ammonia secretion (By similarity).

## Associated metabolites
Ammonia

Protein: Ammonium transporter Rh type C (gene RHCG, UniProt Q2T9S6, BMDBP02165)